Regulon: NrtR regulon
Species: Shewanella putrefaciens CN-32
Database: RegPrecise 3
Biological process: NAD biosynthesis
Effector: Adenosine diphosphate ribose
Regulator family: NrtR
Regulator locus tag: Sputcn32_2328
Regulog: NrtR - Shewanellaceae
Regulator type: Transcription factor
Regulation mode: repressor
Size: 2 genes in 1 operons
Method: comparative genomics reconstruction; positions are relative to the first gene's start codon

Regulated operons:
Operon prs-nadV
  Sites: ATAGTGTCTAAAGGACACTAT at -170 (score 6.7); ATAATGTCTTTAAGACACTAT at -84 (score 6.6)
  prs (Sputcn32_2327): Ribose-phosphate pyrophosphokinase (EC 2.7.6.1)
  nadV (Sputcn32_2326): Nicotinamide phosphoribosyltransferase (EC 2.4.2.12)
